The Na+- or H+-Pumping Formyl Methanofuran Dehydrogenase (FMF-DH) Family (TC 3.D.8)

Transporter Classification Database family. Class 3: Primary Active Transporters; subclass 3.D: Oxidoreduction-driven transporters. Superfamily: Iron-Sulfur Protein (ISP) Superfamily. 2 transport systems.

3.D.8.1.1  Formyl methanofuran dehydrogenase (FMF-DH) Archaea FMF-DH: FwdEFGDACB of Methanobacterium themoautotrophicum
Substrates: hydron
Proteins: O27598 - FwdD aka MTH1556 - Methanobacterium thermoautotrophicum - Cell membrane / Multi-pass membrane protein; fwdA (O27599) - FwdA aka MTH1557 - Methanobacterium thermoautotrophicum - Cell membrane / Multi-pass membrane protein; fwdC (O27600) - Tungsten-containing formylmethanofuran dehydrogenase 2 subunit C - Methanothermobacter thermautotrophicus (strain ATCC 29096 / DSM 1053 / JCM 10044 / NBRC 100330 / Delta H) (Methanobacterium thermoautotrophicum) - Cell membrane / Multi-pass membrane protein; O27601 - FwdB aka MTH1559 - Methanobacterium thermoautotrophicum - Cell membrane / Multi-pass membrane protein; Q59574 - FwdE - Methanobacterium thermoautotrophicum (strain Marburg / DSM 2133) - Cell membrane / Multi-pass membrane protein; Q59575 - FwdF - Methanobacterium thermoautotrophicum (strain Marburg / DSM 2133) - Cell membrane / Multi-pass membrane protein; Q59576 - FwdG aka MTH1555 - Methanobacterium thermoautotrophicum, and OS Methanobacterium wolfei - Cell membrane / Multi-pass membrane protein; Q59577 - FwdD - Methanobacterium thermoautotrophicum (strain Marburg / DSM 2133) - Cell inner membrane / Multi-pass membrane protein; Q59578 - FwdA - Methanobacterium thermoautotrophicum (strain Marburg / DSM 2133) - Cell inner membrane / Multi-pass membrane protein; fwdC (Q59579) - Tungsten-containing formylmethanofuran dehydrogenase 2 subunit C - Methanothermobacter marburgensis (strain ATCC BAA-927 / DSM 2133 / JCM 14651 / NBRC 100331 / OCM 82 / Marburg) (Methanobacterium thermoautotrophicum) - Cell inner membrane / Multi-pass membrane protein; Q59580 - FwdB - Methanobacterium thermoautotrophicum (strain Marburg / DSM 2133) - Cell inner membrane / Multi-pass membrane protein
PMIDs: 9371463, 8575452
Pfam: PF07969, PF00384, PF01493, PF01568, PF01381, PF00037

3.D.8.1.2  Formyl methanofuran dehydrogenase (FMF-DH) Archaea FMF-DH: FmdEFACDB of Methanosarcina barkeri
Substrates: hydron
Proteins: Q48940 - FmdE - Methanosarcina barkeri - 1 TMS; Q48941 - FmdF - Methanosarcina barkeri; Q48942 - FmdA - Methanosarcina barkeri - Cell membrane / Multi-pass membrane protein; fmdC (Q48943) - Molybdenum-containing formylmethanofuran dehydrogenase 1 subunit C - Methanosarcina barkeri (strain Fusaro / DSM 804) - Cell membrane / Multi-pass membrane protein; Q48944 - FmdD - Methanosarcina barkeri; Q48945 - FmdB - Methanosarcina barkeri - 2 TMS
PMIDs: 8617280, 16980466, 8125106
Pfam: PF02663, PF00037, PF07969, PF01568, PF00384, PF01493